CCCH zinc finger protein C3H-4
KEGG ortholog K13056
Symbol: C3H-4

Pathways:
Oocyte meiosis (map04114)

Genes in model organisms:
Danio rerio (zebrafish): cth1

References:
Belloc E et al. Sequential waves of polyadenylation and deadenylation define a translation circuit that drives meiotic progression. Biochem Soc Trans 36:665-70 (2008) PMID:18631137
